MNXR194934: reaction in the MetaNetX namespace

Reaction: Spike glycoprotein RBD-hACE2 complex = hACE2 + Spike glycoprotein RBD
Not balanced or not checked.

The same reaction in each source database:
- SABIO-RK 15500: hACE2 + Spike glycoprotein RBD = Spike glycoprotein RBD-hACE2 complex
